Pathway figure: Synthesis of Biologically Relevant 1,2,3- and 1,3,4-Triazoles: From Classical Pathway to Green Chemistry
Paper: Synthesis of Biologically Relevant 1,2,3- and 1,3,4-Triazoles: From Classical Pathway to Green Chemistry. Lori Gonnet, et al. Molecules. 2021 Sep;26(18):5667. PMC8464795, SF25
Possible Homo sapiens genes, matched automatically to the figure's text: BCL2L13, PIWIL2, PARP9, TIMP1

Caption: One pot two step synthesis of phenolic 1,2,3-triazoles 89.
